BHBA mediates GH and PRL gene transcription, translation, and secretion in DCAPCs via the cAMP/PKA/CREB and AMPK signaling pathways
β-Hydroxybutyric Sodium Salt Inhibition of Growth Hormone and Prolactin Secretion via the cAMP/PKA/CREB and AMPK Signaling Pathways in Dairy Cow Anterior Pituitary Cells. Shou-Peng Fu, et al. Int J Mol Sci. 2015 Feb;16(2):4265-4280. PMC4346956, F8

BHBA mediates GH and PRL gene transcription, translation, and secretion in DCAPCs via the cAMP/PKA/CREB and AMPK signaling pathways. BHBA binds to GPCR and leads to the dissociation of the heterotrimeric G protein complex into Gαi and Gβγ subunits. The exchange of GTP from GDP results in the activation of Gαi, thereby inhibiting adenylyl cyclase (AC) activity. This process results in a decrease in intracellular cAMP levels and a subsequent reduction in PKA activity. The inhibition of PKA activity inhibits CREB phosphorylation, thereby decreasing GH and PRL gene transcription, translation, and secretion directly or indirectly. The A-protomer of PTX penetrates into the host cells and results in the inactivation of Gαi, which subsequently inhibits the BHBA-mediated signaling pathway. In addition, intracellular BHBA uptake mediated by MCT1 may trigger AMPK signaling and result in the phosphorylation of TSC1-TSC2, leading to a decrease in GH and PRL mRNA translation via mTOR signaling.

Automatic matches of the figure's words to Mus musculus gene names (unchecked): Prl, Gh, mct1, Mtor, ac
